PLK2 (polo-like kinase 2)
Signalling relations curated in SPIKE. Organism: Homo sapiens.

Upstream: TP53 inhibits (-) PLK2 by transcription regulation. Automated transfer [Riley 2008, PMID 18431400]
Interacts with: DLG3 (Y2H) [PMID 16169070]; MPP3 (IP) [PMID 16169070]; PIK3R4 (Y2H) [PMID 16169070]; DLGAP4 (Y2H) [PMID 16169070, 17145710]; ELP1 (Y2H) [PMID 17145710]